# Root cap, tissue not stated

Organism: Oryza sativa
Source: GreenCells
Tissue: tissue not stated

Published markers (66):
- LOC_Os01g45990: -; PCMDB
- LOC_Os01g14540: -; PCMDB
- LOC_Os01g55080: -; PCMDB
- LOC_Os04g15840: -; PCMDB
- LOC_Os03g15050: -; PCMDB
- LOC_Os10g40430: -; PCMDB
- LOC_Os06g01920: -; PCMDB
- LOC_Os04g41970: -; PCMDB
- LOC_Os02g02190: -; PCMDB
- LOC_Os04g23910: -; PCMDB
- LOC_Os03g05510: -; PCMDB
- LOC_Os02g38230: -; PCMDB
- LOC_Os04g44060: -; PCMDB
- LOC_Os01g73729: -; PCMDB
- LOC_Os01g12070: -; PCMDB
- LOC_Os05g47939: -; PCMDB
- LOC_Os01g03390: -; PCMDB
- LOC_Os04g16450: -; PCMDB
- LOC_Os05g37470: -; PCMDB
- LOC_Os12g24020: -; PCMDB
- LOC_Os04g38720: -; PCMDB
- LOC_Os01g24710: -; PCMDB
- LOC_Os11g36400: -; PCMDB
- LOC_Os01g14650: -; PCMDB
- LOC_Os03g61150: -; PCMDB
- LOC_Os02g35329: -; PCMDB
- LOC_Os04g46630: -; PCMDB
- LOC_Os03g05640: -; PCMDB
- LOC_Os04g46940: -; PCMDB
- LOC_Os02g44080: -; PCMDB
- LOC_Os01g12410: -; PCMDB
- LOC_Os03g18820: -; PCMDB
- LOC_Os10g40720: -; PCMDB
- LOC_Os06g08500: -; PCMDB
- LOC_Os10g32680: -; PCMDB
- LOC_Os02g43410: -; PCMDB
- LOC_Os06g48950: -; PCMDB
- LOC_Os05g20930: -; PCMDB
- LOC_Os05g36270: -; PCMDB
- LOC_Os10g03400: -; PCMDB
- LOC_Os03g14300: -; PCMDB
- LOC_Os08g43190: -; PCMDB
- LOC_Os01g15340: -; PCMDB
- LOC_Os02g49840: -; PCMDB
- LOC_Os01g63770: -; PCMDB
- LOC_Os01g47690: -; PCMDB
- LOC_Os03g43400: -; PCMDB
- LOC_Os03g01700: -; PCMDB
- LOC_Os03g12890: -; PCMDB
- LOC_Os02g02170: -; PCMDB
- LOC_Os02g44310: -; PCMDB
- LOC_Os02g53680: -; PCMDB
- LOC_Os06g44970: -; PCMDB
- LOC_Os07g39940: -; PCMDB
- LOC_Os07g25050: -; PCMDB
- LOC_Os03g53150: -; PCMDB
- LOC_Os04g39110: -; PCMDB
- LOC_Os03g55290: -; PCMDB
- LOC_Os10g42750: -; PCMDB
- LOC_Os01g74450: -; PCMDB
- LOC_Os04g46650: -; PCMDB
- LOC_Os05g33570: -; PCMDB
- LOC4325312 (GTP-binding nuclear protein Ran-1-like): -; PCMDB
- LOC_Os03g12290: -; PCMDB
- LOC_Os02g02540: -; PCMDB
- LOC_Os01g50820: -; PCMDB
